SCO5692 regulon
Streptomyces scabiei 87.22, RegPrecise 3

Biological process: Sugar utilization
Regulator family: LacI
Regulator locus tag: SCAB_25511
Regulog: SCO5692 - Streptomycetaceae
Regulator type: Transcription factor
Regulation mode: repressor
Size: 8 genes in 3 operons
Method: comparative genomics reconstruction; positions are relative to the first gene's start codon

Regulated operons:
- bglX. Sites: CAGTCGAAGCGCTTCGATGT at -248 (score 6.2); GCATCGAAGCGCTTCGAAAG at -53 (score 6.5). Genes: bglX (SCAB_25641): Glycoside hydrolase.
- SCO5692. Site: TGATCGAAGCGCTTCGACAA at -125 (score 6.3). Genes: SCO5692 (SCAB_25511): Predicted sugar utilization transcriptional regulator, LacI family.
- SAV_2577-SAV_2576-SAV_2575-SAV_2574-SAV_2573-SAV_2571. Site: ACATCGAAGCGCTTCGACTG at -151 (score 6.7). Genes: SAV_2577 (SCAB_25621): Predicted multiple sugar ABC transporter, substrate-binding protein; SAV_2576 (SCAB_25611): Predicted multiple sugar ABC transporter, permease protein 1; SAV_2575 (SCAB_25601): Predicted multiple sugar ABC transporter, permease protein 2; SAV_2574 (SCAB_25591): Predicted glycosyl hydrolase; SAV_2573 (SCAB_25581): Beta-galactosidase (EC 3.2.1.23); SAV_2571 (SCAB_25571): Predicted sugar hydrolase.
